Cxcl13: innate immunity interactions
Curated in InnateDB. Organism: Mus musculus.

Complex of 3 interactors (physical association; Cxcl13 dna). electrophoretic mobility supershift assay, PMID 15470505
Relb physically interacts with Cxcl13 (physical interaction; Cxcl13 dna). chromatin immunoprecipitation assays, stromal cell, spleen, PMID 15470505